Enzyme: JAK1
Organism: Homo sapiens
Modification: phosphorylation
Protein name: Tyrosine-protein kinase JAK1

Substrates and sites (the sources may list a subunit or partner of the modifying enzyme):
CD274: Tyr112 [PhosphoSite, REACH, Sparser; PMID 31668929, 32377193, 32620165, 32802517, 33298250, 33312953, 34088360, 34315872]
EIF2AK2: Tyr101 [HPRD, KEA, PhosphoSite, phosphoELM; PMID 17290288]; Tyr293 [HPRD, KEA, PhosphoSite, phosphoELM; PMID 17290288]
EIF2AK3: Tyr585 [PhosphoSite, REACH, SIGNOR, Sparser; PMID 28545479, 25113558]; Tyr619 [PhosphoSite, SIGNOR; PMID 25113558]
H3C3: Tyr42 [PhosphoSite]
IFNGR1: Tyr457 [HPRD, KEA, Li2012, PhosphoSite, REACH, SIGNOR, Sparser, phosphoELM; PMID 8156998, 7615558]
IL10RA: Tyr446 [HPRD, KEA, Li2012, PhosphoSite, RLIMS-P, SIGNOR, phosphoELM; PMID 10433356]; Tyr496 [HPRD, KEA, Li2012, PhosphoSite, SIGNOR, phosphoELM; PMID 10433356]
IL2RB: Tyr364 [HPRD, KEA, PhosphoSite, SIGNOR, phosphoELM; PMID 8700888, 7499411, 8643566]; Tyr418 [SIGNOR; PMID 8700888]; Tyr536 [SIGNOR; PMID 8700888]
IL6ST: Tyr683 [KEA; PMID 10661409]
IL9R: Tyr407 [KEA; PMID 8756628]
IRS1: Tyr612 [HPRD, KEA, PhosphoSite, phosphoELM; PMID 11162588, 12220227, 15001544]; Tyr632 [HPRD, KEA, PhosphoSite, phosphoELM; PMID 11162588, 15001544]; Tyr662 [HPRD, KEA, PhosphoSite, phosphoELM; PMID 11162588, 15592455]; Tyr732 [HPRD, KEA, PhosphoSite; PMID 11162588]
MAP3K5: Tyr718 [PhosphoSite, REACH; PMID 19287004]
PTPN11: Tyr304 [SIGNOR; PMID 8995399]; Tyr327 [KEA, SIGNOR; PMID 8995399]
RIPK1: Tyr384 [SIGNOR; PMID 36329033]
SH2B1: Tyr439 [phosphoELM]; Tyr494 [phosphoELM]
SIRT1: Tyr280 [PhosphoSite, Sparser; PMID 30875552]; Tyr301 [PhosphoSite, Sparser; PMID 30875552]
SNX8: Tyr95 [PhosphoSite, SIGNOR; PMID 29180417]; Tyr126 [PhosphoSite, REACH, SIGNOR; PMID 29180417]
STAT1: Tyr701 [HPRD, KEA, Li2012, PhosphoSite, REACH, RLIMS-P, SIGNOR, Sparser, dbPTM, phosphoELM; PMID 10918587, 10982844, 11294897, 11839738, 12637327, 12817007, 15322115, 7543024, 7657660, 7690989, 10748192, 11152457, 11438544, 7592750, 9355737, 11823427, 18989459, 19787091, 20006573, 20035788, 20087684, 21429244, 23257612, 25172371, 25386349, 30373602, 31876380, 32123171, 7504784, 19088846, 19534553, 14978237]
STAT2: Tyr690 [HPRD, KEA, PhosphoSite, REACH, SIGNOR, Sparser, phosphoELM; PMID 9020188, 7532278, 8197134, 20159032, 25386349, 31876380]
STAT3: Tyr704 [HPRD, KEA; PMID 10918587, 11294897, 11350938, 11940572, 12244095, 12576423, 12626508, 14551213, 17016520, 17389395, 19901323, 8626374]; Tyr705 [HPRD, KEA, NCI-PID, PhosphoSite, REACH, RLIMS-P, SIGNOR, Sparser, phosphoELM; PMID 10918587, 11294897, 11350938, 11940572, 12244095, 12576423, 12626508, 14551213, 16497976, 17016520, 17389395, 19901323, 8626374, 11429593, 11850821, 15592455, 8272872, 9083098, 9305919, 9566874, 9582023, 17595657, 18691551, 19723038, 22268811, 22905257, 22939972, 23218517, 23406316, 24501689, 25185686, 26260587, 29464030, 30143645, 32707998, 32788655, 33277798]
STAT5A: Tyr694 [PhosphoSite]
TYK2: Tyr1054 [HPRD, KEA, PhosphoSite, SIGNOR, phosphoELM; PMID 19901323, 8702790, 15659558, 30029643]; Tyr1055 [HPRD, KEA, PhosphoSite, SIGNOR, phosphoELM; PMID 19901323, 8702790, 15659558]